BLM
Organism: Homo sapiens

Complexes listed under this subunit:
- NBN, MRE11, DNA2, BLM, WRN, RAD50 [KEGG-MEDICUS]
- BLM-TRF2 complex: BLM, TBPL1 [CORUM, Compleat; PMID 12444098]
- BLM-TRF2 complex: BLM, TERF2 [CORUM, Compleat; PMID 12768206]
- BLM-TOP3A complex: BLM, TOP3A [CORUM, Compleat; PMID 10734115]
- BLM-CIII: MLH1, BLM, FAAP100, TOP3A, RMI1 [Compleat; PMID 12724401]
- BLM complex III: MLH1, BLM, TOP3A, RMI1 [CORUM, Compleat; PMID 12724401]
- BLM x2 [PDB; PDB:3we2, PDB:5lup, PDB:5mk5, PDB:3we3, PDB:7aud, PDB:4cdg]
- BLM-RAD51L3-XRCC2 complex: XRCC2, RAD51D, BLM [CORUM, Compleat; PMID 12975363]
- RecQ helicase-Topo III complex: RECQL5, RECQL, BLM, TOP3A, WRN, TDRD3 [Compleat; PMID 15899853]
- PTIP-DNA damage response complex: NBN, MRE11, BLM, TP53BP1, PAXIP1, RAD50 [CORUM, Compleat; PMID 17500065]
- MHF1: CENPX, FANCA, BLM, FAAP100, TOP3A, FANCM, CENPS, FANCB, FAAP24, RMI1, FANCF, FANCL [Compleat; PMID 20347429]
- BTR double Holliday Junction dissolution complex: BLM, TOP3A, RMI2, RMI1 [ComplexPortal; PMID 24984776, 14755292; PDB:4CHT, PDB:4CGY, PDB:3NBH, PDB:3MXN]